One subsystem of iCstr1054FB23 (BioModels MODEL2304270001), a genome-scale metabolic model of Corynebacterium striatum: 10 reactions and 7 genes.

1. Mannitol-1-phosphate 5-dehydrogenase, EC 1.1.1.17
   D-Mannitol 1-phosphate + NAD+ ⇌ D-Fructose 6-phosphate + H+ + NADH  (default)

2. Mannose-6-phosphate isomerase, EC 5.3.1.8
   D-Mannose 6-phosphate ⇌ D-Fructose 6-phosphate  (default)
   Genes: I6I11_12980

3. Sorbitol-6-phosphate dehydrogenase, EC 1.1.1.140
   NAD+ + D-Sorbitol 6-phosphate ⇌ D-Fructose 6-phosphate + H+ + NADH  (default)

4. D sorbitol dehydrogenase  D fructose producing, EC 1.1.1.14, 1.1.1.15
   NAD+ + D-Sorbitol → D-Fructose + H+ + NADH  (default)
   Genes: I6I11_04600

5. Hexokinase (D-fructose:ATP), EC 2.7.1.1, 2.7.1.4
   ATP + D-Fructose → ADP + D-Fructose 6-phosphate + H+  (default)
   Genes: I6I11_11460

6. Triose-phosphate isomerase, EC 5.3.1.1
   Dihydroxyacetone phosphate ⇌ Glyceraldehyde 3-phosphate  (default)
   Genes: I6I11_02200

7. GDP-mannose phyrophosphatase, EC 3.6.1.-, 3.6.1.21
   GDP-D-mannose + H2O → GMP + 2 H+ + D-Mannose 1-phosphate  (default)

8. Mannose 1 phosphate guanylyltransferase, EC 2.7.7.13
   GTP + H+ + D-Mannose 1-phosphate → GDP-D-mannose + Diphosphate  (default)
   Genes: I6I11_12920

9. Mannose-1-phosphate guanylyltransferase (GDP), EC 2.7.7.22
   GDP + H+ + D-Mannose 1-phosphate → GDP-D-mannose + Phosphate  (default)
   Genes: I6I11_12920

10. Phosphomannomutase, EC 5.4.2.8
   D-Mannose 1-phosphate ⇌ D-Mannose 6-phosphate  (default)
   Genes: I6I11_12940 or I6I11_05160

Genes: I6I11_11460, I6I11_12920, I6I11_12980, I6I11_12940, I6I11_05160, I6I11_04600, I6I11_02200

Subsystem: Fructose and mannose metabolism